EC 7.3.2.4: ABC-type nitrate transporter

Reaction catalysed:
- nitrate(out) + ATP + H2O = nitrate(in) + ADP + phosphate + H(+)
Comments:
- An ATP-binding cassette (ABC) type transporter, characterized by the presence of two similar ATP-binding domains/proteins and two integral membrane domains/proteins.
- The enzyme, found in bacteria, interacts with an extracytoplasmic substrate binding protein and mediates the import of nitrate, nitrite, and cyanate.
- Formerly EC 3.6.3.26.
Class: Translocases (EC 7.-.-.-) > Catalysing the translocation of inorganic anions and their chelates (EC 7.3.-.-) > Linked to the hydrolysis of a nucleoside triphosphate (EC 7.3.2.-)
Rhea reactions: nitrate(out) + ATP + H2O = nitrate(in) + ADP + phosphate + H(+) (RHEA:13181)

Swiss-Prot proteins (4 in 2 organisms):
- Synechococcus elongatus (strain ATCC 33912 / PCC 7942 / FACHB-805) (Anacystis nidulans R2): nrtC (P38045), nrtD (P38046)
- Synechocystis sp. (strain ATCC 27184 / PCC 6803 / Kazusa): nrtC (P73450), nrtD (P73265)
